MNXR194434: reaction in the MetaNetX namespace

Reaction: S-adenosyl-L-homocysteine (MNXM1102167) + a 5'-end (N(7)-methyl 5'-triphosphoguanosine)-(2'-O-methyladenylyl)-adenylyl-cytidylyl-adenosine in mRNA (MNXM1135024) = a 5'-end (5'-triphosphoguanosine)-(2'-O-methyladenylyl)-adenylyl-cytidylyl-adenosine in mRNA (MNXM1135026) + S-adenosyl-L-methionine (MNXM1363767)
Not balanced or not checked.
Compounds:
- S-adenosyl-L-homocysteine (MNXM1102167; chebi:57856), C14H20N6O5S, charge 0, SMILES NC1=NC=NC2=C1N=CN2[C@@H]1O[C@H](CSCC[C@H]([NH3+])C(=O)[O-])[C@@H](O)[C@H]1O
- a 5'-end (N(7)-methyl 5'-triphosphoguanosine)-(2'-O-methyladenylyl)-adenylyl-cytidylyl-adenosine in mRNA (MNXM1135024; rheaG:16798)
- a 5'-end (5'-triphosphoguanosine)-(2'-O-methyladenylyl)-adenylyl-cytidylyl-adenosine in mRNA (MNXM1135026; rheaG:16801)
- S-adenosyl-L-methionine (MNXM1363767; chebi:59789), C15H23N6O5S, charge 1, SMILES C[S+](CC[C@H]([NH3+])C(=O)[O-])C[C@H]1O[C@@H](N2C=NC3=C2N=CN=C3N)[C@H](O)[C@@H]1O

The same reaction in each source database:
- Rhea 65440: a 5'-end (5'-triphosphoguanosine)-(2'-O-methyladenylyl)-adenylyl-cytidylyl-adenosine in mRNA + S-adenosyl-L-methionine = a 5'-end (N(7)-methyl 5'-triphosphoguanosine)-(2'-O-methyladenylyl)-adenylyl-cytidylyl-adenosine in mRNA + S-adenosyl-L-homocysteine
